# BAG2-HSPA2-NLRP14 complex

Organism: Homo sapiens
Source: CORUM
Cell line: HEK293FT cells
Purification: anti tag coimmunoprecipitation
Reference: PMID 32839316

In male mice, Nlrp14 knockout strongly compromised differentiation of spermatogonial stem cells and meiosis. Mechanistically, NLRP14 protected HSPA2 from proteasome-mediated degradation by recruiting BAG2.

Subunits (3):
- NLRP14 (NLR family pyrin domain containing 14): NACHT, LRR and PYD domains-containing protein 14
- BAG2 (BAG cochaperone 2): BAG family molecular chaperone regulator 2
- HSPA2 (heat shock protein family A (Hsp70) member 2): Heat shock-related 70 kDa protein 2

Functions: spermatogenesis; proteasomal protein catabolic process
